Pathway figure: Crosstalk between enteric serotonergic neurons and colorectal cancer stem cells to initiate colorectal tumorigenesis
Paper: Crosstalk between enteric serotonergic neurons and colorectal cancer stem cells to initiate colorectal tumorigenesis. Jiamei Jia, et al. Front Oncol. 2022;12:1054590. PMC9666786, F1
Text mining of the figure suggests these Homo sapiens genes: TPH2, AXIN1, CTNNB1, CCND1, HTR1B, HTR1D, HTR1F

Caption: IVA stimulates 5-HT production in enteric serotonergic neurons to drive colorectal CSC self-renewal and tumorigenesis via 5-HT–Wnt axis. (A) Microbiota metabolite IVA inhibits the enrichment of NuRD complex onto Tph2 promoter to initiate Tph2 expression, leading to the production of 5-HT in enteric serotonergic neurons. By engaging with the receptors HTR1B, HTR1D, and HTR1F on colorectal CSCs, 5-HT promotes the interaction between AXIN1 and HTR1B/1D/1F, thus promoting the stability of β-catenin, activating the Wnt/β-catenin signaling pathway, and enhancing the expression of Wnt/β-catenin signaling target genes such as c-MYC and CCND1, leading to the self-renewal of colorectal CSCs and colorectal tumorigenesis. IVA, isovalerate; CSC, cancer stem cell.
